A drug

[Properties]
  Formula: C4H7Cl3O
  Exact mass: 175.9562
  Mol weight: 177.45

[Efficacy]
  Anesthetic (local), Sedative-hypnotic, Pharmaceutic aid (antimicrobial preservative)

[Interactions]
  Drug interaction

[Class]
  Gastrointestinal agent
  DG01762  Antiemetic

Name of this drug: Chlorobutanol (JP18/NF/INN)
KEGG drug D01942
Also called: Chloretone (TN)

[Classification]
  Anatomical Therapeutic Chemical (ATC) classification > A ALIMENTARY TRACT AND METABOLISM > A04 ANTIEMETICS AND ANTINAUSEANTS > A04A ANTIEMETICS AND ANTINAUSEANTS > A04AD Other antiemetics > A04AD04 Chlorobutanol
  Risk category of Japanese OTC drugs > Third-class OTC drugs > Inorganic and organic chemicals > Chlorobutanol
  Drug groups > Gastrointestinal agent > DG01762  Antiemetic
  Drugs listed in the Japanese Pharmacopoeia > Chemicals

[Comment]
  ATC code: A04AD04

[Cross-references]
  CAS: 57-15-8
  PubChem: 7849004
  LigandBox: D01942
  NIKKAJI: J1.380C
